caffeoylglucarate biosynthesis

Organisms with evidence: Nicotiana tabacum, Solanum lycopersicum, Solanum tuberosum
Source: MetaCyc

Reaction steps:
1. trans-caffeate + coenzyme A + ATP => (E)-caffeoyl-CoA + AMP + diphosphate (EC 6.2.1.12; RXN-1126)
   enzyme: trans-caffeate--CoA ligase [Petroselinum crispum], encoded by 4CL2 (P14913)
   enzyme: trans-caffeate coenzyme A ligase [Arabidopsis thaliana], encoded by 4CL1 (At1g51680)
   enzyme: trans-caffeate:CoA ligase [Petunia x hybrida], encoded by CNL (I3PB36); located in peroxisome
   enzyme: caffeate-CoA ligase, gene not recorded
   enzyme: caffeoyl-CoA synthetase [Sphingomonas sp. SYK6], encoded by ferA (Q8RR27)
   enzyme: caffeate coenzyme A ligase [Arabidopsis thaliana], encoded by 4CL2 (At3g21240)
2. (E)-caffeoyl-CoA + L-quinate <=> trans-5-O-caffeoyl-D-quinate + coenzyme A (EC 2.3.1.-; RXN-2622)
   enzyme: caffeoyl-CoA:quinate O-(hydroxycinnamoyl)transferase [Nicotiana tabacum], encoded by HCT (Q8GSM7)
   enzyme: caffeoyl-CoA:quinate O-(hydroxycinnamoyl)transferase [Coffea canephora], encoded by HCT (A4ZKI0)
   enzyme: hydroxycinnamoyl CoA quinate transferase [Solanum lycopersicum], encoded by HQT (Q70G32)
   enzyme: caffeoyl-CoA:quinate O-(hydroxycinnamoyl)transferase, gene not recorded (protein hydroxycinnamoyl-CoA: shikimate/quinate hydroxycinnamoyltransferase)
   enzyme: caffeoyl-CoA:quinate O-(hydroxycinnamoyl)transferase [Arabidopsis thaliana], encoded by At5g48930
3. D-glucarate + trans-5-O-caffeoyl-D-quinate => 2-O-caffeoylglucarate + L-quinate (EC 2.3.1.98; 2.3.1.98-RXN)
   enzyme: chlorogenic acid:glucaric acid O-caffeoyltransferase, gene not recorded
   enzyme: chlorogenate-dependent caffeoyltransferase, gene not recorded
   enzyme: chlorogenic acid:glucaric acid O-caffeoyltransferase [Solanum lycopersicum], encoded by CGT

Genes (8): 4CL2, 4CL1, CNL, ferA, HCT, HQT, At5g48930, CGT

Identifier: PWY-6673
Pathway class: Phenylpropanoid Derivative Biosynthesis
Linked pathways: trans-caffeate -> phenylpropanoid biosynthesis, initial reactions
Expected taxonomic range: Viridiplantae
References: PMID 16665274, 16667263, 20880851

Summary:
In Solanum lycopersicum cotyledons, the major intermediates of phenylpropanoid metabolism are chlorogenic acid and 2-O-caffeoylglucarate. In quantitative analysis these two compounds appear to be in a precursor-product relation. Protein extracts of tomato cotyledons were able to catalyze the formation of caffeoylglucaric acid when chlorogenic acid was supplied as the acyl donor [PMID 16665274]. Glucaric acid is the oxidation product of glucose and 2-O-caffeoylglucarate is the acylated product.

The biosynthesis of the hydrocinnamic acid esters has for long been thought be similar to the caffeic acid ester, the chlorogenic acid. Alternate routes of enzymic synthesis are being pursued such as the possibility of chlorogenic acid acting as an acyl donor molecule for caffeoyltransferases [PMID 16667263].

Leaves of Solanum lycopersicum plants accumulate caffeate esters with quinate, glucarate and galactarate. These esters are formed by the action of three enzymes; caffeate CoA ligase, caffeoyl-CoA quinate caffeoyltransferase and chlorogenate-glucarate caffeoyltransferase as shown in the above pathway [PMID 20880851].
